Pathway figure: S-nitrosylation in TRAIL/DR4 and FaL/Fas signaling pathways
Paper: S-nitrosylation in TNF superfamily signaling pathway: Implication in cancer. Stéphanie Plenchette, et al. Redox Biol. 2015 Dec;6:507-515. PMC4600855, F1
Candidate Homo sapiens genes, from OCR of the figure and alias matching: FAS, YY1, FADD, CASP8, BID, CASP3, CASP9

Caption: S-nitrosylation in TRAIL/DR4 and FaL/Fas signaling pathways. NO affects several proteins in death receptor-mediated apoptotic pathways. Among them, the TRAIL-receptor DR4 and Fas have been shown to be S-nitrosylated in their cytoplasmic domain thereby increasing their activity to trigger apoptosis of target cells. The Ying Yang 1, inhibitor of Fas, is also shown to be S-nitrosylated upon NO donnor treatment. This S-nitrosylation inhibits its activity toward Fas and permits dowstream apoptotic signal transduction. NO inhibits caspase 3 or 9. More recently, the S-nitrosylation of cFLIP, an inhibitor of Fas and DR4 signaling pathway has been shown to inhibit its degradation by the proteasome, thereby making it a more potent inhibitor of Fas and DR4 signaling. S-nitrosylated cFLIP will bind to RIP1 and subsequently activate the NF-KB signaling pathway leading to cell proliferation and survival.
